EC 1.1.1.141: 15-hydroxyprostaglandin dehydrogenase (NAD+) (BRENDA) (part 1 of 5)
Synonyms: 11alpha,15-dihydroxy-9-oxoprost-13-enoate:NAD+ 15-oxidoreductase, 15-hydroxy prostaglandin dehydrogenase, 15-hydroxy-prostaglandin-dehydrogenase, 15-hydroxyprostaglandin dehydrogenase, 15-hydroxyprostaglandin-dehydrogenase, 15-hydroxyprostanoic dehydrogenase, 15-OH-PGDH, 15-PGDH, 15-prostaglandin dehydrogenase, dehydrogenase, 15-hydroxyprostaglandin, HPGD, NAD+ dependent 15-hydroxyprostaglandin dehydrogenase, NAD+ dependent PGDH, NAD+-15-hydroxy prostanoate oxidoreductase, NAD+-dependent 15-hydroxyprostaglandin dehydrogenase, NAD+-dependent 15-hydroxyprostaglandin dehydrogenase (type I), NAD+-dependent 15-PGDH, NAD+-linked 15-hydroxyprostaglandin dehydrogenase, NAD-dependent 15-hydroxyprostaglandin dehydrogenase, NAD-specific 15-hydroxyprostaglandin dehydrogenase, nicotinamide adenine dinucleotide-dependent 15-hydroxyprostaglandin dehydrogenase, PGDH, prostaglandin dehydrogenase
BRENDA pathways: arachidonic acid metabolism
KEGG pathways: Arachidonic acid metabolism
MetaCyc pathways: C20 prostanoid biosynthesis; arachidonate metabolites biosynthesis; di-homo-gamma-linolenate metabolites biosynthesis; icosapentaenoate metabolites biosynthesis

Lee, S.C.; Levine, L. Prostaglandin metabolism. II. Identification of two 15-hydroxyprostaglandin dehydrogenase types (1975), J. Biol. Chem., 250, 548-552.
Organisms: Canis lupus familiaris, Gallus gallus, Homo sapiens, Platyrrhini, Sus scrofa
Substrates and products: 11alpha,15(S)-dihydroxy-9-ketoprost-5,13-dienoic acid + NAD(P)+ -> 11alpha-hydroxy-9,15-diketoprost-5,13-dienoic acid + NADH [Homo sapiens, Sus scrofa, Canis lupus familiaris]; 11alpha,15(S)-dihydroxy-9-ketoprost-5,13-dienoic acid + NAD(P)+ -> 11alpha-hydroxy-9,15-diketoprost-5,13-dienoic acid + NADH (NAD+ is much more effective than NADP+) [Gallus gallus]; 11alpha,15(S)-dihydroxy-9-ketoprost-5,13-dienoic acid + NAD(P)+ -> 11alpha-hydroxy-9,15-diketoprost-5,13-dienoic acid + NADH (NADP+ is more effective than NAD+) [Platyrrhini]; prostaglandin E2 + NAD+ <=> 15-oxoprostaglandin E2 + NADH + H+ [Gallus gallus]; prostaglandin F2alpha + NAD+ -> 15-ketoprostaglandin F2alpha + NADH + H+ [Homo sapiens, Sus scrofa, Canis lupus familiaris]; prostaglandin F2alpha + NAD+ -> 15-ketoprostaglandin F2alpha + NADH + H+ (NAD+ is much more effective than NADP+) [Gallus gallus]; prostaglandin F2alpha + NAD+ -> 15-ketoprostaglandin F2alpha + NADH + H+ (NADP+ is more effective than NAD+) [Platyrrhini]
Cofactors: NAD+ [Homo sapiens, Sus scrofa, Canis lupus familiaris]; NAD+ (much more effective than NADP+) [Gallus gallus]; NAD+ (NADP+ is more effective) [Platyrrhini]; NADP+ (more efficient than NAD+) [Platyrrhini]
Inhibitors (-): 3,3',5-triiodothyronine [Gallus gallus]; indomethacin [Canis lupus familiaris, Gallus gallus, Homo sapiens, Platyrrhini, Sus scrofa]; not inhibited by L-thyronine and NADH [Gallus gallus]; not inhibited by thyroid hormones and NADPH [Platyrrhini]; NADH [Gallus gallus, Homo sapiens, Sus scrofa]; NADPH [Gallus gallus, Homo sapiens, Sus scrofa]; Tetraiodothyroacetic acid [Gallus gallus]; thyroxine [Canis lupus familiaris, Gallus gallus, Homo sapiens, Platyrrhini, Sus scrofa]
KM: 0.014 mM for prostaglandin E2 [Gallus gallus]; 0.025 mM for prostaglandin F2alpha [Gallus gallus]
Specific activity: 0.025 µmol/min/mg (enzyme from heart, substrate prostaglandin E2) [Gallus gallus]; 0.136 µmol/min/mg (enzyme from brain, substrate prostaglandin E2) [Platyrrhini]
Source tissue: brain [Homo sapiens, Platyrrhini]; erythrocyte [Platyrrhini]; heart [Gallus gallus, Canis lupus familiaris, Platyrrhini]; kidney [Gallus gallus, Homo sapiens, Sus scrofa, Canis lupus familiaris, Platyrrhini]; liver [Platyrrhini]; lung [Homo sapiens, Sus scrofa, Platyrrhini]; spleen [Gallus gallus, Homo sapiens, Sus scrofa, Canis lupus familiaris, Platyrrhini]
pH optimum: 7.2-8.5 [Gallus gallus, Platyrrhini]
Purification: partial [Gallus gallus, Platyrrhini]

Lee, S.C.; Pong, S.S.; Katzen, D.; Wu, K.Y.; Levine, L. Distribution of prostaglandin E 9-ketoreductase and type I and II 15-hydroxyprostaglandin dehydrogenase in swine kidney medulla and cortex (1975), Biochemistry, 14, 142-145.
Organisms: Sus scrofa
Inhibitors (-): NADH
Specific activity: 0.0098 µmol/min/mg (enzyme from kidney cortex)
Source tissue: kidney (medulla, cortex)
Purification: partial

Tombach, B.; Kusseler, R.; Schlegel, W. Purification of human placental prostaglandin 15-hydroxydehydrogenase (1990), J. Chromatogr., 521, 231-238.
Organisms: Homo sapiens
Natural substrates and products: 15-hydroxyprostaglandin + NAD+ -> 15-oxoprostaglandin + NADH + H+ (physiological inactivation of prostaglandin by catalyzing the first step in catabolism)
Specific activity: 1.791 µmol/min/mg
Source tissue: placenta
Subunits: monomer (1 * 24000, SDS-PAGE)
Molecular weight: 24000 Da (1 * 24000, SDS-PAGE); 24500 Da (gel filtration)

Braithwaite, S.S.; Jabarak, J. Studies on a 15-hydroxyprostaglandin dehydrogenase from human placenta. Purification and partial characterization (1975), J. Biol. Chem., 250, 2315-2318.
Organisms: Homo sapiens
Substrates and products: (5Z,13E)-(15S)-11alpha,15-dihydroxy-9-oxoprost-5,13-dienoate + NAD+ <=> (5Z,13E)-11alpha-hydroxy-9,15-dioxoprost-5,13-dienoate + NADH + H+ (i.e. prostaglandin E1; product: i.e. 15-ketoprostaglandin E1); 11alpha,15(S)-dihydroxy-9-ketoprost-5,13-dienoic acid + NAD(P)+ -> 11alpha-hydroxy-9,15-diketoprost-5,13-dienoic acid + NADH (specific for NAD+); prostaglandin A1 + NAD+ -> 15-ketoprostaglandin A1 + NADH + H+; prostaglandin F2alpha + NAD+ -> 15-ketoprostaglandin F2alpha + NADH + H+ (specific for NAD+)
Cofactors: NAD+ (specific for NAD+); NADH
Activators (+): Thionicotinamide adenine dinucleotide (can replace NAD+); Thionicotinamide adenine dinucleotide (5-33% of the activity with NAD+, depending on substrate)
Specific activity: 1.765 µmol/min/mg
Source tissue: placenta
Subunits: monomer (1 * 42000, SDS-PAGE)
Molecular weight: 42000 Da (1 * 42000, SDS-PAGE); 51500 Da (gel filtration)
Stability: glycerol, 50%, stabilizes
Storage: -20°C, 50% glycerol, 2 months, 8% loss of activity

Jabarak, J.; Braithwaite, S.S. Kinetic studies on a 15-hydroxyprostaglandin dehydrogenase from human placenta (1976), Arch. Biochem. Biophys., 177, 245-254.
Organisms: Homo sapiens
Reaction and mechanism: (5Z,13E,15S)-11alpha,15-dihydroxy-9-oxoprost-5,13-dienoate + NAD+ = (5Z,13E)-11alpha-hydroxy-9,15-dioxoprost-5,13-dienoate + NADH + H+ (single displacement mechanism); (5Z,13E,15S)-11alpha,15-dihydroxy-9-oxoprost-5,13-dienoate + NAD+ = (5Z,13E)-11alpha-hydroxy-9,15-dioxoprost-5,13-dienoate + NADH + H+ (displacement reaction mechanism, at pH 7.0 a kinetically significant ternary complex is formed, while at pH 9.0 the ternary complex is not kinetically significant, Theorell-Chance mechanism)
Natural substrates and products: (5Z,13E)-(15S)-11alpha,15-dihydroxy-9-oxoprost-5,13-dienoate + NAD+ -> (5Z,13E)-11alpha-hydroxy-9,15-dioxoprost-5,13-dienoate + NADH + H+ (first step in prostaglnadin catabolism)
Substrates and products: (5Z,13E)-(15S)-11alpha,15-dihydroxy-9-oxoprost-5,13-dienoate + NAD+ -> (5Z,13E)-11alpha-hydroxy-9,15-dioxoprost-5,13-dienoate + NADH + H+ (i.e. 15-hydroxyprostaglandin or (15S)-PGE2); prostaglandin E1 + NAD+ -> 15-ketoprostaglandin E1 + NADH + H+; prostaglandin E2 + NAD+ -> 15-ketoprostaglandin E2 + NADH + H+
Cofactors: NAD+ (specific for)
Inhibitors (-): 13-cis-Prostaglandin F2alpha (0.124 mM, 50% inhibition); 15-epi-prostaglandin E1; 15-Epiprostaglandin E1 (0.17 mM, 50% inhibition); 7-Oxa-13-prostynoic acid (0.0475 mM, 50% inhibition); 7-oxa-prostanoic acid; 7-Oxoprostanoic acid; 7-Thia-13-prostynoic acid (0.0068 mM, 50% inhibition); 7-thia-prostanoic acid; arachidonic acid (0.0027 mM, 50% inhibition; irreversible inactivation); ent-13-dehydro-15-epi-prostaglandin F2alpha; Ent-13-dehydro-15-epiprostaglandin F3alpha (0.055 mM, 50% inhibition); ent-13-dehydroprostaglandin E2 (0.0068 mM, 50% inhibition); epi-7-thia-prostaglandin F2alpha; epi-7-thiaprostaglandin F2alpha (0.0052 mM, 50% inhibition); Ethacrynic acid (0.0055 mM, 50% inhibition; irreversible inactivation); IC50 values at pH 7.0 and at pH 9.0; pH-dependent inhibition and inhibition mechanism, at high substrate concentrations there is formation of unreactive complexes between the 15-hydroxyrostaglandin and both the free enzyme and enzyme-NADH complex and between the 15-ketoprostaglandin and both the free enzyme and enzyme NAD+ complex; nat-13-dehydroprostaglandin E2; nat-13-dehydroprostaglandin F3alpha; Nat-13-thiaprostaglandin F2alpha (0.0088 mM, 50% inhibition); nat-7-thia-prostaglandin F2alpha; nat-l3-dehydroprostaglandin F2alpha; Prostaglandin B1 (0.0497 mM, 50% inhibition); Prostanoic acid (0.013 mM, 50% inhibition)
Ki: inhibition kinetics
KM: Michaelis-Menten kinetics, overview; 0.0013 mM for prostaglandin E1 (at pH 7.0); 0.0025 mM for prostaglandin E2 (at pH 7.0); 0.0028 mM for prostaglandin E2 (at pH 9.0); 0.0048 mM for prostaglandin E1 (at pH 9.0); 0.0156 mM for NADH (at pH 7.0, + 15-keto-PGE1); 0.0156 mM for NADH (at pH 7.0, + 15-ketoprostaglandin E2); 0.0227 mM for NAD+ (at pH 9.0, + prostaglandin E2); 0.0266 mM for 15-ketoprostaglandin E2 (at pH 9.0); 0.0284 mM for NAD+ (at pH 7.0, + prostaglandin E2); 0.029 mM for NAD+ (at pH 9.0, + prostaglandin E1); 0.0308 mM for NAD+ (at pH 7.0, + prostaglandin E1); 0.0521 mM for 15-ketoprostaglandin E1 (at pH 7.0); 0.0528 mM for 15-ketoprostaglandin E2 (at pH 7.0); 0.0594 mM for NADH (at pH 9.0, + 15-ketoprostaglandin E2)
Source tissue: placenta
pH optimum: 7-9 (assay at)
Temperature optimum: 25 °C (assay at)
Stability: NAD+ stabilizes; no stabilization by addition of prostaglandins
Storage: -20°C, purified enzyme in a buffer containing 50% glycerol, 5 mM potassium phosphate, pH 7.0, and 1 mM EDTA, loss less than 10% of its initial activity in 2 months
Names used: 15-hydroxyprostaglandin dehydrogenase

Saeed, S.A.; Roy, A.C. Purification of 15-hydroxy prostaglandin dehydrogenase from bovine lung (1972), Biochem. Biophys. Res. Commun., 47, 96-102.
Organisms: Bos taurus
Natural substrates and products: (5Z,13E)-(15S)-11alpha,15-dihydroxy-9-oxoprost-5,13-dienoate + NAD+ -> (5Z,13E)-11alpha-hydroxy-9,15-dioxoprost-5,13-dienoate + NADH + H+
Substrates and products: (5Z,13E)-(15S)-11alpha,15-dihydroxy-9-oxoprost-5,13-dienoate + NAD+ -> (5Z,13E)-11alpha-hydroxy-9,15-dioxoprost-5,13-dienoate + NADH + H+ (i.e. 15-hydroxyprostaglandin or (15S)-PGE2); 11alpha,15(S)-dihydroxy-9-ketoprost-5,13-dienoic acid + NAD(P)+ -> 11alpha-hydroxy-9,15-diketoprost-5,13-dienoic acid + NADH; the enzyme catalyzes specifically the oxidation of the (15S)-hydroxy group of all natural prostaglandins except the B and 19-hydroxylated types
Cofactors: NAD+
Specific activity: purified enzyme; 70 µmol/min/mg (enzyme from lung)
Source tissue: lung
pH optimum: 8.7 (assay at)
Storage: -20°C
Purification: native enzyme from lung by ammonium sulfate fractionation and acetone precipitation
Names used: 15-hydroxy prostaglandin dehydrogenase; NAD+-15-hydroxy prostanoate oxidoreductase

Iijima, Y.; Ueno, T.; Sasagawa, K.; Yamazaki, M. Inhibition of 15-hydroxyprostaglandin dehydrogenase by papaverine (1978), Biochem. Biophys. Res. Commun., 80, 484-489.
Organisms: Canis lupus familiaris, Cavia porcellus, Gallus gallus, Rattus norvegicus, Sus scrofa
Natural substrates and products: (5Z,13E)-(15S)-11alpha,15-dihydroxy-9-oxoprost-5,13-dienoate + NAD+ -> (5Z,13E)-11alpha-hydroxy-9,15-dioxoprost-5,13-dienoate + NADH + H+ (first step in prostaglandin catabolism) [Cavia porcellus, Rattus norvegicus, Sus scrofa, Canis lupus familiaris]
Substrates and products: (5Z,13E)-(15S)-11alpha,15-dihydroxy-9-oxoprost-5,13-dienoate + NAD+ -> (5Z,13E)-11alpha-hydroxy-9,15-dioxoprost-5,13-dienoate + NADH + H+ (i.e. 15-hydroxyprostaglandin or (15S)-PGE2) [Cavia porcellus, Rattus norvegicus, Sus scrofa, Canis lupus familiaris]
Cofactors: NAD+ [Cavia porcellus, Rattus norvegicus, Sus scrofa, Canis lupus familiaris]
Activators (+): no activation by cAMP [Canis lupus familiaris]
Inhibitors (-): no inhibition by Ca2+ [Canis lupus familiaris]; papaverine (the inhibition is noncompetitive with prostaglandin E2, uncompetitive with NAD+, and reversible) [Canis lupus familiaris, Cavia porcellus, Rattus norvegicus, Sus scrofa]; papaverine [Gallus gallus]
Ki: 0.026 mM for papaverine [Cavia porcellus]; 0.026 mM for papaverine (pH 7.4, 37°C) [Cavia porcellus]; 0.068 mM for papaverine (enzyme from kidney) [Canis lupus familiaris]; 0.068 mM for papaverine (kidney enzyme, pH 7.4, 37°C) [Canis lupus familiaris]; 0.07 mM for papaverine (enzyme from heart) [Canis lupus familiaris]; 0.07 mM for papaverine (heart enzyme, pH 7.4, 37°C) [Canis lupus familiaris]; 0.098 mM for papaverine [Gallus gallus]; 0.098 mM for papaverine (pH 7.4, 37°C) [Cavia porcellus]; 0.12 mM for papaverine [Sus scrofa]; 0.12 mM for papaverine (pH 7.4, 37°C) [Sus scrofa]; 0.4 mM for papaverine [Rattus norvegicus]; 0.4 mM for papaverine (kidney enzyme, pH 7.4, 37°C) [Rattus norvegicus]
KM: 0.01 mM for (5Z,13E)-(15S)-11alpha,15-dihydroxy-9-oxoprost-5,13-dienoate (pH 7.4, 37°C) [Cavia porcellus]
Localisation: soluble [Cavia porcellus, Sus scrofa, Canis lupus familiaris]
Source tissue: heart [Gallus gallus, Cavia porcellus, Rattus norvegicus, Sus scrofa, Canis lupus familiaris]; kidney [Gallus gallus, Cavia porcellus, Rattus norvegicus, Sus scrofa, Canis lupus familiaris]; lung [Cavia porcellus, Rattus norvegicus, Sus scrofa, Canis lupus familiaris]
pH optimum: 7.4 (assay at) [Cavia porcellus, Rattus norvegicus, Sus scrofa]; 8.7 (assay at) [Canis lupus familiaris]
Temperature optimum: 37 °C (assay at) [Cavia porcellus, Rattus norvegicus, Sus scrofa, Canis lupus familiaris]
Purification: native enzyme partially from heart [Cavia porcellus]; native enzyme partially from kidney [Rattus norvegicus]; native soluble enzyme partially from heart ventricular tissue by ultracentrifugation, ammonium sulfate fractionation, gel filtration, and anion exchange chromatography [Canis lupus familiaris]; native soluble enzyme partially from lung [Sus scrofa]; native soluble enzyme partially from lung by ultracentrifugation, ammonium sulfate fractionation and anion exchange chromatography [Cavia porcellus]; partial [Gallus gallus, Cavia porcellus, Rattus norvegicus, Sus scrofa, Canis lupus familiaris]
Names used: 15-hydroxyprostaglandin dehydrogenase [Cavia porcellus, Rattus norvegicus, Sus scrofa, Canis lupus familiaris]; 15-OH-PGDH [Cavia porcellus, Rattus norvegicus, Sus scrofa, Canis lupus familiaris]; NAD+-linked 15-hydroxyprostaglandin dehydrogenase [Cavia porcellus, Rattus norvegicus, Sus scrofa, Canis lupus familiaris]

Jung, A.; Schlegel, W.; Jackisch, R.; Friedrich, E.J.; Wendel, A.; Ruckrich, M.F. 15-Hydroxyprostaglandin dehydrogenase from human placenta. 1. Isolation and characterization (1975), Hoppe-Seyler's Z. Physiol. Chem., 356, 787-798.
Organisms: Homo sapiens
Substrates and products: (5Z,13E)-(15S)-11alpha,15-dihydroxy-9-oxoprost-5,13-dienoate + NAD+ -> (5Z,13E)-11alpha-hydroxy-9,15-dioxoprost-5,13-dienoate + NADH + H+; 11alpha,15(S)-dihydroxy-9-ketoprost-5,13-dienoic acid + NAD(P)+ -> 11alpha-hydroxy-9,15-diketoprost-5,13-dienoic acid + NADH; prostaglandin F2alpha + NAD+ -> 15-ketoprostaglandin F2alpha + NADH + H+
Cofactors: NAD+
Inhibitors (-): ethanol (slight inhibition); glycerol (slight inhibition); NADH
Specific activity: 2 µmol/min/mg
Source tissue: placenta
Molecular weight: 32000 Da (gel filtration in the presence of mercaptoethanol)
pH optimum: 9.5
pH range: 6-10 (strong increase in activity between pH 8.0 and 9.5, sharp decrease above)
Stability: glycerol, 50%, stabilizes
Storage: -20°C, 50% glycerol, 10 mM 2-mercaptoethanol, stable for at least 1 year

Ruckrich, M.F.; Wendel, A.; Schlegel, W.; Jackisch, R.; Jung, A. 15-Hydroxyprostaglandin dehydrogenase from human placenta, II. Steady state kinetics and influence of prostaglandin F2alpha analogues (1975), Hoppe-Seyler's Z. Physiol. Chem., 356, 799-809.
Organisms: Homo sapiens
Reaction and mechanism: (5Z,13E,15S)-11alpha,15-dihydroxy-9-oxoprost-5,13-dienoate + NAD+ = (5Z,13E)-11alpha-hydroxy-9,15-dioxoprost-5,13-dienoate + NADH + H+ (ordered bi-bi-mechanism)
Substrates and products: prostaglandin E1 + NAD+ -> 15-ketoprostaglandin E1 + NADH + H+
Inhibitors (-): 15-ketoprostaglandin E1; ICI 81008; NAD+; NADH; prostaglandin E1; prostaglandin E2; prostaglandin F2alpha
Ki: 0.0109 mM for prostaglandin E2; 0.0139 mM for prostaglandin E1; 0.015 mM for NADH (substrate prostaglandin E1); 0.0873 mM for prostaglandin F2alpha; 0.117 mM for NAD+ (substrate prostaglandin E1); 0.163 mM for NAD+ (substrate prostaglandin F2alpha); 0.168 mM for NAD+ (substrate prostaglandin E2); 0.26 mM for 15-ketoprostaglandin E1 (substrate prostaglandin E1)
KM: 0.0026 mM for prostaglandin E2; 0.0054 mM for prostaglandin E1; 0.0213 mM for prostaglandin F2alpha; 0.0399 mM for NAD+ (+ prostaglandin F2alpha); 0.0405 mM for NAD+ (+ prostaglandin E2); 0.0451 mM for NAD+ (+ prostaglandin E1)
Source tissue: placenta

Bergholte, J.M.; Okita, R.T. Isolation and properties of lung 15-hydroxyprostaglandin dehydrogenase from pregnant rabbits (1986), Arch. Biochem. Biophys., 245, 308-315.
Organisms: Oryctolagus cuniculus
Protein: pregnant rabbits
Natural substrates and products: (5Z,13E)-(15S)-11alpha,15-dihydroxy-9-oxoprost-5,13-dienoate + NAD+ -> (5Z,13E)-11alpha-hydroxy-9,15-dioxoprost-5,13-dienoate + NADH + H+ (first step in prostaglandin catabolism)
Substrates and products: (5Z,13E)-(15S)-11alpha,15-dihydroxy-9-oxoprost-5,13-dienoate + NAD+ -> (5Z,13E)-11alpha-hydroxy-9,15-dioxoprost-5,13-dienoate + NADH + H+; (5Z,13E)-(15S)-11alpha,15-dihydroxy-9-oxoprost-5,13-dienoate + NAD+ -> (5Z,13E)-11alpha-hydroxy-9,15-dioxoprost-5,13-dienoate + NADH + H+ (i.e. 15-hydroxyprostaglandin or (15S)-PGE2, best substrate); 11alpha,15(S)-dihydroxy-9-ketoprost-5,13-dienoic acid + NAD(P)+ -> 11alpha-hydroxy-9,15-diketoprost-5,13-dienoic acid + NADH (specific for NAD+); 6-keto-prostaglandin E1 + NAD+ -> ? + NADH; 6-keto-prostaglandin F1alpha + NAD+ -> ? + NADH; 6-ketoprostaglandin E1 + NAD+ -> 6,15-diketoprostaglandin E1; 6-ketoprostaglandin F1alpha + NAD+ -> 6,15-diketoprostaglandin F1alpha + NADH + H+; substrate specificity, overview, no activity with prostaglandin B1; prostaglandin A1 + NAD+ -> 15-ketoprostaglandin A1 + NADH + H+; prostaglandin A1 + NAD+ -> ? + NADH; prostaglandin D2 + NAD+ -> 15-ketoprostaglandin D2 + NADH + H+; prostaglandin D2 + NAD+ -> ? + NADH; prostaglandin E1 + NAD+ -> ? + NADH; prostaglandin F2alpha + NAD+ -> 15-ketoprostaglandin F2alpha + NADH + H+ (specific for NAD+); prostaglandin F2alpha + NAD+ -> ? + NADH
Cofactors: NAD+ (specific for NAD+); NAD+ (specific for)
Activators (+): a 42- to 55-fold induction of the PGDH activity is observed after 20 days of gestation in pregnant rabbits
Inhibitors (-): 4-chloromercuriphenylsulfonic acid; N-ethylmaleimide; p-chloromercuriphenylsulfonic acid
KM: 0.033 mM for prostaglandin E1; 0.033 mM for prostaglandin E1 (pH 10.2); 0.038 mM for prostaglandin A1; 0.059 mM for prostaglandin E2; 0.059 mM for prostaglandin E2 (pH 10.2); 0.066 mM for 6-ketoprostaglandin E1; 0.111 mM for 6-ketoprostaglandin F1alpha; 0.133 mM for prostaglandin F2alpha; 0.741 mM for Prostaglandin D2
Specific activity: activity during pregnancy, substrate specificity; 25 µmol/min/mg; 25 µmol/min/mg (purified enzyme)
Localisation: cytosol
Source tissue: lung; lung (of 28-days-old pregnant rabbits); a 42- to 55-fold induction of the PGDH activity is observed after 20 days of gestation in pregnant rabbits
Subunits: x * 29000, SDS-PAGE
Molecular weight: 29000 Da (x * 29000, SDS-PAGE)
pH optimum: 10-10.4; 10-10.4 (prostaglandin E1, 3-(cyclohexylamine)propanesulfonic acid buffer)
pH range: 9.4-11
Storage: -80°C, 3-4 weeks
Purification: native enzyme 2600fold from lung cytosol of pregnant rabbits, by cation and anion exchange chromatography, gel filtration, hydrophobic interaction and hydroxylapatite chromatography to homogeneity
Names used: 15-hydroxyprostaglandin dehydrogenase; NAD-dependent 15-hydroxyprostaglandin dehydrogenase; PGDH

Krook, M.; Marekov, L.; Jörnvall, H. Purification and structural characterization of placental NAD(+)-linked 15-hydroxyprostaglandin dehydrogenase. The primary structure reveals the enzyme to belong to the short-chain alcohol dehydrogenase family (1990), Biochemistry, 29, 738-743.
Organisms: Homo sapiens
Specific activity: 24 µmol/min/mg (enzyme from placenta)
Source tissue: placenta
Subunits: dimer (2 * 29000, SDS-PAGE); primary structure
Molecular weight: 29000 Da (2 * 29000, SDS-PAGE); 54000 Da (gel filtration)
Purification: CM-Sepharose, DEAE-Sepharose, Blue Sepharose, Mono-Q

Jabarak, J. Isolation and properties of an NAD+-dependent 15-hydroxyprostaglandin dehydrogenase from human placenta (1982), Methods Enzymol., 86, 126-130.
Organisms: Homo sapiens
Reaction and mechanism: (5Z,13E,15S)-11alpha,15-dihydroxy-9-oxoprost-5,13-dienoate + NAD+ = (5Z,13E)-11alpha-hydroxy-9,15-dioxoprost-5,13-dienoate + NADH + H+ (single displacement mechanism)
Natural substrates and products: 15-hydroxyprostaglandin + NAD+ -> 15-oxoprostaglandin + NADH + H+ (physiological inactivation of prostaglandin by catalyzing the first step in catabolism)
Substrates and products: (5Z,13E)-(15S)-11alpha,15-dihydroxy-9-oxoprost-5,13-dienoate + NAD+ -> (5Z,13E)-11alpha-hydroxy-9,15-dioxoprost-5,13-dienoate + NADH + H+ (i.e. prostaglandin E1); 11alpha,15(S)-dihydroxy-9-ketoprost-5,13-dienoic acid + NAD(P)+ -> 11alpha-hydroxy-9,15-diketoprost-5,13-dienoic acid + NADH (specific for NAD+); 6-ketoprostaglandin F1alpha + NAD+ -> 6,15-diketoprostaglandin F1alpha + NADH + H+; prostaglandin A1 + NAD+ -> 15-ketoprostaglandin A1 + NADH + H+; prostaglandin D1 + NAD+ -> 15-ketoprostaglandin D1 + NADH + H+ (very low activity); prostaglandin E1 + NAD+ -> 15-ketoprostaglandin E1 + NADH + H+; prostaglandin F2alpha + NAD+ -> 15-ketoprostaglandin F2alpha + NADH + H+ (specific for NAD+); prostaglandin I2 + NAD+ -> 15-ketoprostaglandin I2 + NADH + H+
Cofactors: acetylpyridine dinucleotide can not replace NAD+; NAD+ (specific for NAD+); NADH; thio-NAD+ (5-33% of activity with NAD+ depending on substrate)
Activators (+): Thionicotinamide adenine dinucleotide (5-33% of the activity with NAD+, depending on substrate)
Inhibitors (-): arachidonic acid; Ethacrynic acid; Prostaglandin B1; Prostanoic acid
KM: 0.0013 mM for prostaglandin E1; 0.0048 mM for prostaglandin E1
Specific activity: 1.75 µmol/min/mg
Source tissue: placenta
Subunits: monomer (1 * 42000, SDS-PAGE)
Molecular weight: 42000 Da (1 * 42000, SDS-PAGE); 51500 Da (gel filtration)
Temperature optimum: 25 °C (assay at)
Stability: glycerol, 50%, stabilizes; NAD+ stabilizes
Storage: -20°C, 5 mM potassium phosphate, pH 7.0, 50% glycerol, 1 mM EDTA, 7 months, 10% loss of activity

Kung-Chao, D.T.Y.; Tai, H.H. NAD+-dependent 15-hydroxyprostaglandin dehydrogenase from porcine kidney. II. Kinetic studies (1980), Biochim. Biophys. Acta, 614, 14-24.
Organisms: Sus scrofa
Reaction and mechanism: (5Z,13E,15S)-11alpha,15-dihydroxy-9-oxoprost-5,13-dienoate + NAD+ = (5Z,13E)-11alpha-hydroxy-9,15-dioxoprost-5,13-dienoate + NADH + H+ (NAD+ is added first, followed by prostaglandin E2, 15-ketoprostaglandin is released followed by NADH); (5Z,13E,15S)-11alpha,15-dihydroxy-9-oxoprost-5,13-dienoate + NAD+ = (5Z,13E)-11alpha-hydroxy-9,15-dioxoprost-5,13-dienoate + NADH + H+ (ordered bi-bi-mechanism)
Substrates and products: (5Z,13E)-(15S)-11alpha,15-dihydroxy-9-oxoprost-5,13-dienoate + NAD+ -> (5Z,13E)-11alpha-hydroxy-9,15-dioxoprost-5,13-dienoate + NADH + H+; 11alpha,15(S)-dihydroxy-9-ketoprost-5,13-dienoic acid + NAD(P)+ -> 11alpha-hydroxy-9,15-diketoprost-5,13-dienoic acid + NADH
Cofactors: NAD+
Inhibitors (-): 15-ketoprostaglandin E2; adenosine-5'-diphosphoribose; NAD+ (product inhibition); NADH; prostaglandin E2 (product inhibition)
Ki: 0.0135 mM for NADH (NAD+ as the variable substrate); 0.02 mM for 15-ketoprostaglandin E2 (prostaglandin E2 as the variable substrate); 0.02 mM for adenosine-5'-diphosphoribose (prostaglandin E2 as the variable substrate); 0.031 mM for 15-ketoprostaglandin E2 (NAD+ as the variable substrate); 0.225 mM for adenosine-5'-diphosphoribose (NAD+ as the variable substrate)
KM: 0.00158 mM for prostaglandin E2; 0.0384 mM for NAD+
Source tissue: kidney

Mak, O.T.; Liu, Y.; Tai, H.H. Purification and characterization of NAD(+)-dependent 15-hydroxyprostaglandin dehydrogenase from porcine kidney (1990), Biochim. Biophys. Acta, 1035, 190-196.
Organisms: Sus scrofa
Inhibitors (-): 2,4,6-Trinitrobenzenesulfonic acid; diethyldicarbonate; N-Chlorosuccinimide; N-ethylmaleimide; Phenylglyoxal
Specific activity: 13.2 µmol/min/mg (assay at 37°C)
Source tissue: kidney
Subunits: dimer (2 * 29000, SDS-PAGE)
Molecular weight: 29000 Da (2 * 29000, SDS-PAGE); 55000 Da (gel filtration)
Temperature optimum: 37 °C (assay at)

Hansen, H.S. Inhibition by indomethacin and aspirin of 15-hydroxyprostaglandin dehydrogenase in vitro (1974), Prostaglandins, 8, 95-105.
Organisms: Bos taurus
Substrates and products: (5Z,13E)-(15S)-11alpha,15-dihydroxy-9-oxoprost-5,13-dienoate + NAD+ -> (5Z,13E)-11alpha-hydroxy-9,15-dioxoprost-5,13-dienoate + NADH + H+; prostaglandin E1 + NAD+ <=> 15-oxoprostaglandin E1 + NADH + H+
Inhibitors (-): Acetylsalicylate; indomethacin
Ki: 0.14 mM for indomethacin
KM: 0.0034 mM for prostaglandin E1; 0.11 mM for NAD+
Specific activity: 0.0014 µmol/min/mg (enzyme from lung)
Source tissue: lung
Molecular weight: 40000 Da (gel filtration)

Schlegel, W.; Demers, L.M.; Hildebrandt-Stark, H.E.; Behrman, H.R.; Greep, R.O. Partial purification of human placental 15-hydroxy-prostaglandin dehydrogenase: kinetic properties (1974), Prostaglandins, 5, 417-433.
Organisms: Homo sapiens
Natural substrates and products: 15-hydroxyprostaglandin + NAD+ -> 15-oxoprostaglandin + NADH + H+ (physiological inactivation of prostaglandin by catalyzing the first step in catabolism)
Substrates and products: (5Z,13E)-(15S)-11alpha,15-dihydroxy-9-oxoprost-5,13-dienoate + NAD+ -> (5Z,13E)-11alpha-hydroxy-9,15-dioxoprost-5,13-dienoate + NADH + H+; 11alpha,15(S)-dihydroxy-9-ketoprost-5,13-dienoic acid + NAD(P)+ -> 11alpha-hydroxy-9,15-diketoprost-5,13-dienoic acid + NADH; prostaglandin A1 + NAD+ -> 15-ketoprostaglandin A1 + NADH + H+; prostaglandin A2 + NAD+ -> 15-ketoprostaglandin A2 + NADH + H+; prostaglandin E1 + NAD+ -> 15-ketoprostaglandin E1 + NADH + H+
Cofactors: NAD+
KM: 0.003 mM for Prostaglandin A2; 0.01 mM for prostaglandin E2; 0.027 mM for prostaglandin E1; 0.033 mM for prostaglandin A1; 0.059 mM for prostaglandin F2alpha
Source tissue: placenta
pH optimum: 7.5-8.8 (sharp optimum)

Tai, H.H. Assay of NAD+-dependent 15-hydroxyprostaglandin dehydrogenase using (15S)-[15-3H]PGE2 (1982), Methods Enzymol., 86, 131-135.
Organisms: Sus scrofa

Sakuma, S.; Fujimoto, Y.; Hikita, E.; Okano, Y.; Yamamoto, I.; Fujita, T. Effects of metal ions on 15-hydroxy prostaglandin dehydrogenase activity in rabbit kidney cortex (1990), Prostaglandins, 40, 507-514.
Organisms: Oryctolagus cuniculus
Inhibitors (-): Cu2+ (0.05 mM to 0.5 mM, 50% inhibition with 0.1 mM, uncompetitive vs. NAD+, non-competitive vs. prostaglandin E2); Zn2+ (0.05 mM to 0.5 mM, 50% inhibition with 0.15 mM, uncompetitive vs. NAD+, non-competitive vs. prostaglandin E2)
Specific activity: 0.000077 µmol/min/mg (enzyme activity in kidney cortex)
Source tissue: kidney (cortex)

Treissman, D.; Smith, G.N.; Patrick, J.; Brien, J.F. Effect of ethanol on 15-hydroxyprostaglandin dehydrogenase activity in the brain stem of the near-term fetal sheep (1991), Dev. Pharmacol. Ther., 16, 48-52.
Organisms: Ovis aries
Inhibitors (-): not inhibited by 10 mM to 80 mM ethanol
Source tissue: brain

Xun, C.Q.; Ensor, C.M.; Tai, H.H. Regulation of synthesis and activity of NAD+-dependent 15-hydroxy-prostaglandin dehydrogenase (15-PGDH) by dexamethasone and phorbol ester in human erythroleukemia (HEL) cells (1991), Biochem. Biophys. Res. Commun., 177, 1258-1265.
Organisms: Homo sapiens
Protein: enzyme expression is induced in human eryrthroleukemia cells by dexamethasone
Natural substrates and products: (5Z,13E)-(15S)-11alpha,15-dihydroxy-9-oxoprost-5,13-dienoate + NAD+ -> (5Z,13E)-11alpha-hydroxy-9,15-dioxoprost-5,13-dienoate + NADH + H+; dexamethasone and phorbol ester play a role in enzyme regulation in erythroleukemia cells
Substrates and products: (5Z,13E)-(15S)-11alpha,15-dihydroxy-9-oxoprost-5,13-dienoate + NAD+ -> (5Z,13E)-11alpha-hydroxy-9,15-dioxoprost-5,13-dienoate + NADH + H+ (i.e. 15-hydroxyprostaglandin or (15S)-PGE2)
Cofactors: NAD+
Activators (+): corticosterone (4fold activation); cortisone (5fold activation); dexamethasone (10fold activation); estradiol (2fold activation); 12-O-tetradecanoylphorbol-13-acetate induces the synthesis of 15-PGDH but inhibits the enzyme activity a protein kinase C mediated mechanism; Prednisolone (6fold activation); progesterone (activates, 7fold activation); testosterone (2fold activation); Triamcinolone (7fold activation)
Inhibitors (-): 12-O-tetradecanoylphorbol-13-acetate (10 nM, rapid loss of activity in eryrthroleukemia cells during 40 min, inhibition can be prevented by staurosporin indicating that protein kinase C is involved; induces the synthesis of 15-PGDH but inhibits the enzyme activity a protein kinase C mediated mechanism)
Source tissue: HEL cell (erythroleukemia cell line)
Names used: 15-PGDH; NAD+-linked 15-hydroxyprostaglandin dehydrogenase

Jarabak, J. Polycyclic aromatic hydrocarbon quinones may be either substrates for or irreversible inhibitors of the human placental NAD-linked 15-hydroxyprostaglandin dehydrogenase (1992), Arch. Biochem. Biophys., 292, 239-243.
Organisms: Homo sapiens
Natural substrates and products: (5Z,13E)-(15S)-11alpha,15-dihydroxy-9-oxoprost-5,13-dienoate + NAD+ -> (5Z,13E)-11alpha-hydroxy-9,15-dioxoprost-5,13-dienoate + NADH + H+ (first step in prostaglandin catabolism)
Substrates and products: (5Z,13E)-(15S)-11alpha,15-dihydroxy-9-oxoprost-5,13-dienoate + NAD+ -> (5Z,13E)-11alpha-hydroxy-9,15-dioxoprost-5,13-dienoate + NADH + H+ (i.e. 15-hydroxyprostaglandin or (15S)-PGE2); 5,6-chrysenequinone + NADH -> ?; 5,6-chrysenequinone + NADH -> ? + H2O2 (formation of potentially hazardous semiquinones, reaction mechanism, overview); 9,10-phenanthrenequinone + NADH -> ?; 9,10-phenanthrenequinone + NADH -> ? + H2O2 (formation of potentially hazardous semiquinones, reaction mechanism, overview)
Cofactors: NAD+
Inhibitors (-): 1,2-naphthoquinone (0.0002 mM, time dependent inactivation, 1 mM glutathione or 40% glycerol protect from inactivation; inactivation, glutathione protects); 2-methyl-1,4-naphthoquinone (0.02 mM, time dependent inactivation); 4,5-benzo[a]pyrenequinone (0.0002 mM, time dependent inactivation); 7,8-benzo[a]pyrenequinone (0.0002 mM, time dependent inactivation, 40% glycerol protects from inactivation; inactivation, glutathione protects)
Specific activity: 7.79 µmol/min/mg (purified native enzyme)
Source tissue: placenta
pH optimum: 7 (assay at)
Temperature optimum: 25 °C (assay at)
Names used: NAD+-linked 15-hydroxyprostaglandin dehydrogenase

Mibe, M.; Nagai, K.; Oshige, T.; Mori, N. Endogenous inhibitors of human placental prostaglandin dehydrogenase (1992), Prostaglandins Leukot. Essent. Fatty Acids, 46, 241-245.
Organisms: Homo sapiens
Inhibitors (-): hexadecanoic acid (0.01 mM); mixture of endogenous fatty acids (mixture contains palmitic acid, stearic acid linoleic acid and oleic acid, competitive vs. prostaglandine E2); octadecanoic acid (0.01 mM); tetradecanoic acid (0.01 mM)
Ki: 0.0189, endogenous mixture of palmitic, stearic, oleic and linoleic acid
KM: 0.0117 mM for prostaglandin E2
Specific activity: 12.15 µmol/min/mg (enzyme from placenta)
Source tissue: placenta